Curated chemical-gene interactions, Comparative Toxicogenomics Database
Organism: Rattus norvegicus

The compound results in decreased activity of protein:
- Slc25a29 (PMID 35135371)

The compound results in increased activity of protein:
- Trpv1 (PMID 18172555)

Compound: Mepivacaine (MeSH D008619)
